SCF (SCF-FBXW7)
Signalling relations curated in SPIKE. Organism: Homo sapiens.
Ubiquitin-protein-ligase complex

- Complex with members: SKP1, CUL1, FBXW7, RBX1
- Upstream: USP15 activates (+) SCF by deubiqitination, acting on RBX1 [Wei 2008, PMID 18926707]
- Downstream: SCF activates (+) KMT5A by ubiquitination [Yin 2008, PMID 18418072]
- Downstream: SCF inhibits (-) MYBL2 by ubiquitination [Charrasse 2000, PMID 10871850]
- Downstream: SCF inhibits (-) MYC by ubiquitination [Bahram 2000, PMID 10706881] [Matsumoto 2006, PMID 16989775]
- Downstream: SCF inhibits (-) CDKN1B by ubiquitination [Zhu 2004, PMID 15199159]
- Downstream: SCF inhibits (-) FBXO5 by ubiquitination [Castro 2005, PMID 15678131]
- Downstream: SCF inhibits (-) NOTCH1 by ubiquitination [Thompson 2007, PMID 17646408]
- Downstream: SCF inhibits (-) CCNE2 by ubiquitination [Klotz 2009, PMID 19084516]